ETFA (electron-transfer-flavoprotein, alpha polypeptide)
Signalling relations curated in SPIKE. Organism: Homo sapiens.

Interacts with: PRKAB1 (Y2H) [PMID 17145710]; FTSJ1 (Y2H) [PMID 17145710]; ETFB [PMID 8962055]; ELF3 (Y2H) [PMID 17145710]; MPG (Y2H) [PMID 17145710]; TRAF6 (Y2H) [PMID 17145710]; IKBKE (Y2H) [PMID 17145710]; MCC (Y2H) [PMID 17145710]; EIF1B (Y2H) [PMID 17145710]